# ASAP1
Type: protein
Organism: Homo sapiens
Identifier: Q9ULH1
Protein name: Arf-GAP with SH3 domain, ANK repeat and PH domain-containing protein 1

Curated causal relations that act on it:
- PTK2B (Protein-tyrosine kinase 2-beta) down-regulates the activity of ASAP1 by phosphorylation at Tyr323 (QLQGNKEyGSEKKGY), Tyr767 (RDKQRLSyGAFTNQI).
  Evidence (PMID 12771146; Homo sapiens, HEK-293 cell): The tyrosine kinase Pyk2 regulates Arf1 activity by phosphorylation and inhibition of the Arf-GTPase-activating protein ASAP1. Pyk2 directly phosphorylates ASAP1 on tyrosine residues in vitro and increases ASAP1 tyrosine phosphorylation when co-expressed in HEK293T cells.Phosphorylation of tyrosine 308 and 782 affects the phosphoinositide binding profile of ASAP1, and fluorimetric Arf-GTPase assays with purified proteins revealed an inhibition of ASAP1 GTPase-activating protein activity by Pyk2-mediated tyrosine phosphorylation.